Pathway figure: Proposed model of Dexras1 in modulating photic responsiveness of the circadian clock
Paper: The Molecular Gatekeeper Dexras1 Sculpts the Photic Responsiveness of the Mammalian Circadian Clock. Hai-Ying M. Cheng, et al. J Neurosci. 2006 Dec 13;26(50):12984-12995. PMC6674968, Figure 9
Automatic matches of the figure's words to Homo sapiens gene names (unchecked): ADCY2, CAMK2A, ADCY7, ADCY1, ADCY8, ADCY3, ADCY5, ADCY6, CAMK1G, CAMK4, ATF1, CREB3L2, CREB3L3, CAMK2B, CAMK2D, CAMK2G, CAMK1, CREB3, ADCY9, ADCY10, CAMK1D, CREM, CREB3L4, MAPK13, MAPK12, GRIN3A, CREB3L1, CREB5, RASD1, MAPK1, MAPK14, MAPK3, ADCY4, ADCYAP1R1, ATF2, MAPK9, MAPK10, GRIN2A, GRIN2B, GRIN3B, GRIN1, NOS1, CREB1, GRIN2C, GRIN2D, MAPK11, MAPK8

Caption: Proposed model of Dexras1 in modulating photic responsiveness of the circadian clock. Photic effects are mediated in part by NMDA and PAC1 receptors expressed in the SCN. In the early night, light-induced activation of NMDA receptors leads to a nitrosylation-dependent enhancement of the guanine nucleotide exchange activity of Dexras1. 1, As a result, Dexras1 activates the MAPK pathway and promotes photic resetting in the early night. Light exposure in the late night leads to activation of Gs-coupled PAC1 receptors, which signal via both the Gsα and Gβγ limbs to the MAPK cascade. Dexras1 inhibits PAC1-mediated MAPK pathway activation by suppressing Gβγ signaling events (2) as well as AC (3). Dexras1 may inhibit AC indirectly by a receptor-independent enhancement of tonic Gi/oα activity. Although we do not know the upstream signaling mechanisms that govern photic resetting in the midday in dexras1−/− mice, our data implicate the downstream activation of p42/p44 MAPK and CREB in the observed daytime photic responses. In summary, light induces smaller phase delays in the early night and larger phase advances in the late night in dexras1−/− mice. In the midday, a photic gate is lost in these animals, revealing an unusual phase advance response.
